Role and Therapeutic Perspectives of Sirtuin 3 in Cancer Metabolism Reprogramming, Metastasis, and Chemoresistance
The Role and Therapeutic Perspectives of Sirtuin 3 in Cancer Metabolism Reprogramming, Metastasis, and Chemoresistance. QingYi Zhao, et al. Front Oncol. 2022;12:910963. PMC9272524, F2

Signaling functions of SIRT3 relevant to cancer metabolism reprogramming. (A) SIRT3 regulates cancer metabolism reprogramming by modulating ROS levels. As a tumor-suppressing protein, SIRT3 could deacetylate and modulate the activity of a series of enzymes and transcription factors such as SOD2, MnSOD, FOXO3α, IDH2, SDH, and xCT to decrease the ROS levels and regulate tumor metabolism reprogramming. As a tumor-promoting protein, SIRT3 could regulate the NOS1/SIRT3/SOD2 pathway or mitochondrial autophagy to keep ROS at an appropriate level to promote tumorigenesis and prevent apoptosis. (B) SIRT3 regulates cancer metabolism reprogramming by modulating tumor cell glycolysis. As a tumor-suppressing protein, SIRT3 not only deacetylates and regulates the activity of various enzymes and proteins including HIF-1α, PHD, PDHA1, GOT2, CypD, IRP1, and PGC-1α, but also affects some signaling pathways such as HIF-1α/PDK1/PDHA, PTEN/MDM2/p53 pathway, CypD/HK II pathway, IRP1/TfR1 pathway, and PD-L1/ITGβ4/SNAI1 pathway, thereby inhibiting glycolysis and regulating tumor metabolism reprogramming. As a tumor-promoting protein, SIRT3 could deacetylate and activate ACC1, LDHA, GDH, and HFDs to promote glycolysis and increase the occurrence of cancer.
